EC 2.3.2.26: HECT-type E3 ubiquitin transferase (BRENDA) (part 2 of 2)
Reaction: S-ubiquitinyl-[E2 ubiquitin-conjugating enzyme]-L-cysteine + [acceptor protein]-L-lysine = [E2 ubiquitin-conjugating enzyme]-L-cysteine + N6-ubiquitinyl-[acceptor protein]-L-lysine

Tran, H.; Bustos, D.; Yeh, R.; Rubinfeld, B.; Lam, C.; Shriver, S.; Zilberleyb, I.; Lee, M.W.; Phu, L.; Sarkar, A.A.; Zohn, I.E.; Wertz, I.E.; Kirkpatrick, D.S.; Polakis, P. HectD1 E3 ligase modifies adenomatous polyposis coli (APC) with polyubiquitin to promote the APC-axin interaction (2013), J. Biol. Chem., 288, 3753-3767.
Organisms: Homo sapiens
Substrates and products: S-(ubiquitin)n-[E2 ubiquitin-conjugating enzyme]-L-cysteine + [adenomatous polyposis coli]-L-lysine -> [E2 ubiquitin-conjugating enzyme]-L-cysteine + N6-(ubiquitin)n-[adenomatous polyposis coli]-L-lysine (adenomatous polyposis coli protein functions as a negative regulator of the Wnt signaling pathway; product: isoform HECTD1 modifies adenomatous polyposis coli with Lys63 polyubiquitin)
Function: physiological function (isoform HectD1 promotes the adenomatous polyposis coli-axin interaction to negatively regulate Wnt signaling. Knockdown of HectD1 diminishes adenomatous polyposis coli ubiquitylation, disrupts the adenomatous polyposis coli-axin interaction, and augments Wnt3a-induced beta-catenin stabilization and signaling)
Source tissue: HEK-293 cell; HEK-293T cell; hTERT-RPE1 cell
Variants: C2579G (mutation in catalytic cysteine, loss of E3 ligase activity)

Ding, Y.; Zhang, Y.; Xu, C.; Tao, Q.H.; Chen, Y.G. HECT domain-containing E3 ubiquitin ligase NEDD4L negatively regulates Wnt signaling by targeting dishevelled for proteasomal degradation (2013), J. Biol. Chem., 288, 8289-8298.
Organisms: Homo sapiens
Protein: NEDD4L (Q96PU5) (isoform 2)
Substrates and products: S-(ubiquitin)n-[E2 ubiquitin-conjugating enzyme]-L-cysteine + [Dvl2]-L-lysine -> [E2 ubiquitin-conjugating enzyme]-L-cysteine + N6-(ubiquitin)n-[Dvl2]-L-lysine (Dvl2 i.e. dishevelled, a central mediator for both Wnt/beta-catenin and Wnt/planar cell polarity pathways; product: isoform NEDD4L mediates polyubiquitination of Dvl2 at Lys6, Lys27, and Lys29)
Function: physiological function (isoform NEDD4L induces Dvl2 polyubiquitination and targets Dvl2 for proteasomal degradation, thereby regulating the cellular beta-catenin level and Rac1, RhoA, and JNK activities)
Localisation: cytoplasm
Names used: Nedd4L

Osmundson, E.C.; Ray, D.; Moore, F.E.; Gao, Q.; Thomsen, G.H.; Kiyokawa, H. The HECT E3 ligase Smurf2 is required for Mad2-dependent spindle assembly checkpoint (2008), J. Cell Biol., 183, 267-277.
Organisms: Homo sapiens
Function: physiological function (ubiquitin ligase Smurf2 is required for the spindle checkpoint. Smurf2 localizes to the centrosome, mitotic midbody, and centromeres. Smurf2 depletion or the expression of a catalytically inactive Smurf2 results in misaligned and lagging chromosomes, premature anaphase onset, and defective cytokinesis. Smurf2 inactivation prevents nocodazole-treated cells from accumulating cyclin B and securin and prometaphase arrest. The silencing of Cdc20 in Smurf2-depleted cells restores mitotic accumulation of cyclin B and securin. Smurf2 depletion results in enhanced polyubiquitination and degradation of Mad2, a critical checkpoint effector. Mad2 is mislocalized in Smurf2-depleted cells)
Source tissue: HeLa cell; U2-OS cell
Variants: C716A (mutation in catalytic cysteine. Cells transfected with C716A fail to accumulate securin with significant reduction in Mad2 level. Cell show a significant increase in cells displaying misaligned chromosomes, lagging chromosomes during mitotic exit, and multinucleation)

Verdecia, M.A.; Joazeiro, C.A.; Wells, N.J.; Ferrer, J.L.; Bowman, M.E.; Hunter, T.; Noel, J.P. Conformational flexibility underlies ubiquitin ligation mediated by the WWP1 HECT domain E3 ligase (2003), Mol. Cell, 11, 249-259.
Organisms: Homo sapiens
Protein: WWP1 (Q9H0M0)
Crystal structure: crystal structure of the HECT domain of human ubiquitin ligase WWP1/AIP5 maintains a two-lobed structure like the HECT domain of the human ubiquitin ligase E6AP. The organization of the two lobes relative one another is different from E6AP due to a rotation about a polypeptide hinge linking the N and C lobes
Names used: WWP1

Downes, B.P.; Stupar, R.M.; Gingerich, D.J.; Vierstra, R.D. The HECT ubiquitin-protein ligase (UPL) family in Arabidopsis: UPL3 has a specific role in trichome development (2003), Plant J., 35, 729-742.
Organisms: Arabidopsis thaliana
Protein: UPL3 (Q6WWW4)
Function: physiological function (T-DNA disruptions of the UPL3 locus do not affect overall growth and morphology, but display aberrant trichome morphology. Many mutant trichomes contain five or more branches instead of three branches. Mutant trichoimes often undergo an additional round of endoreplication resulting in enlarged nuclei with ploidy levels of up to 64C. Mutant plants are hypersensitive to gibberellic acid-3. The phenotype of upl3 mutants is similar to that of kaktus, a set of trichome mutants with supernumerary branches. UPL3 mutants and kaktus-2 are allelic with kaktus-2 plants harboring a splice-site mutation within the UPL3-transcribed region)
Names used: UPL3

Aerne, B.L.; Gailite, I.; Sims, D.; Tapon, N. Hippo stabilises its adaptor Salvador by antagonising the HECT ubiquitin ligase Herc4 (2015), PLoS ONE, 10, e0131113.
Organisms: Drosophila melanogaster, Drosophila melanogaster S2
Substrates and products: S-ubiquitinyl-[E2 ubiquitin-conjugating enzyme]-L-cysteine + [Sav]-L-lysine -> [E2 ubiquitin-conjugating enzyme]-L-cysteine + N6-ubiquitinyl-[Sav]-L-lysine (Sav i.e. scaffold protein Salvador, believed to promote Hpo/Wts association) [Drosophila melanogaster, Drosophila melanogaster S2]
Function: physiological function (isoform Herc4 expression promotes scaffold protein Sav ubiquitylation and degradation, while Herc4 depletion stabilises Sav. Sav-binding protein Hpo reduces Sav/Herc4 interaction in a kinase-dependent manner) [Drosophila melanogaster]
Names used: Herc4 [Drosophila melanogaster]

ZeRuth, G.T.; Williams, J.G.; Cole, Y.C.; Jetten, A.M. HECT E3 ubiquitin ligase Itch functions as a novel negative regulator of Gli-Similar 3 (Glis3) transcriptional activity (2015), PLoS ONE, 10, e0131303.
Organisms: Rattus norvegicus
Substrates and products: S-(ubiquitin)n-[E2 ubiquitin-conjugating enzyme]-L-cysteine + [Glis3]-L-lysine Glis i.e. transcription factor Gli-similar 3; products: [E2 ubiquitin-conjugating enzyme]-L-cysteine + N6-(ubiquitin)n-[Glis3]-L-lysine isoform Itch significantly contributes to Glis3 polyubiquitination and reduces Glis3 stability by enhancing its proteasomal degradation. Itch-mediated degradation of Glis3 requires the PPxY motif-dependent interaction between Glis3 and the WW-domains of Itch as well as the presence of the Glis3 zinc finger domains. Itch dramatically inhibits Glis3-mediated transactivation and endogenous Ins2 expression by increasing Glis3 protein turnover
Source tissue: INS-1 832/13 cell
Names used: Itch

Jiang, J.; Zheng, J.; She, Y.; Jia, Z. Expression and purification of human WWP2 HECT domain in Escherichia coli (2015), Protein Expr. Purif., 110, 95-101.
Organisms: Homo sapiens
Protein: WWP2 (O00308)
Application: synthesis (construcution of a soluble HECT domain truncation of isoform WWP2 which is amendable for preparation scale expression in Escherichia coli. A relatively simple purification process achieves highly pure protein by employing immobilized metal-affinity chromatography followed by salting out, ion exchange chromatography and finally, size exclusion chromatography. Procedure allows to obtain about 60 mg/L of the soluble protein)
Names used: WWP2

Rodriguez, M.S.; Gwizdek, C.; Haguenauer-Tsapis, R.; Dargemont, C. The HECT ubiquitin ligase Rsp5p is required for proper nuclear export of mRNA in Saccharomyces cerevisiae (2003), Traffic, 4, 566-575.
Organisms: Saccharomyces cerevisiae
Function: physiological function (deletion of isoform Rsp5 or mutation of its ligase activity, blocks the nuclear export of mRNAs. Affected messenger RNAs include both total poly(A)+ mRNA and heat-shock mRNAs. Mutation of Rsp5 does not affect nuclear protein import or export. Deletion of RSP5 blocks mRNA export, even under conditions where its essential role in unsaturated fatty acids biosynthesis is bypassed. The ligase activity is required for proper mRNA export)
Names used: RSP5

Gong, W.; Zhang, X.; Zhang, W.; Li, J.; Li, Z. Structure of the HECT domain of human WWP2 (2015), Acta Crystallogr. Sect. F, 71, 1251-1257.
Organisms: Homo sapiens
Protein: WWP2 (O00308)
Subunits: x * 42200, enzyme including an additional five-residue peptide (Gly-Pro-Leu-Gly-Ser), calculated from amino acid sequence
Molecular weight: 42200 Da (x * 42200, enzyme including an additional five-residue peptide (Gly-Pro-Leu-Gly-Ser), calculated from amino acid sequence)
Crystal structure: hanging drop vapor diffusion method, using 0.1 M HEPES pH 8.4, 0.2 M MgCl2, 15% (v/v) ethanol at 4°C
Cloning: expressed in Escherichia coli BL21(DE3) cells
Purification: Ni-NTA column chromatography and Superdex 200 gel filtration
Names used: AIP2; atrophin-1 interacting protein 2; HECT-domain ubiquitin ligase; HECTWWP2; WW domain-containing E3 Ubprotein ligase 2

Otaki, Y.; Takahashi, H.; Watanabe, T.; Funayama, A.; Netsu, S.; Honda, Y.; Narumi, T.; Kadowaki, S.; Hasegawa, H.; Honda, S.; Arimoto, T.; Shishido, T.; Miyamoto, T.; Kamata, H.; Nakajima, O.; Kubota, I. HECT-type ubiquitin E3 ligase ITCH interacts with thioredoxin-interacting protein and ameliorates reactive oxygen species-induced cardiotoxicity (2016), J. Am. Heart Assoc., 5, e002485.
Organisms: Mus musculus, Rattus norvegicus
Function: malfunction (enzyme knockdown inhibits thioredoxin-interacting protein degradation and results in a subsequent increase in cardiomyocyte apoptosis) [Mus musculus, Rattus norvegicus]; physiological function (the enzyme targets thioredoxin-interacting protein for ubiquitin-proteasome degradation in cardiomyocytes and ameliorates reactive oxygen species-induced cardiotoxicity through the thioredoxin system. The enzyme protects cardiac remodeling, cardiac function, and survival rate in myocardial infarction) [Mus musculus, Rattus norvegicus]
Expression: up-regulated (enzyme expression is increased 3 h after Dox stimulation (0.0005 mM)) [Mus musculus, Rattus norvegicus]
Source tissue: cardiomyocyte [Mus musculus, Rattus norvegicus]
Subunits: x * 113000, SDS-PAGE [Mus musculus, Rattus norvegicus]
Molecular weight: 113000 Da (x * 113000, SDS-PAGE) [Mus musculus, Rattus norvegicus]
Names used: HECT-type E3 ligase [Mus musculus, Rattus norvegicus]; HECT-type ubiquitin E3 ligase [Mus musculus, Rattus norvegicus]; Itch [Mus musculus, Rattus norvegicus]

An, C.I.; Ganio, E.; Hagiwara, N. Trip12, a HECT domain E3 ubiquitin ligase, targets Sox6 for proteasomal degradation and affects fiber type-specific gene expression in muscle cells (2013), Skeletal Muscle, 3, 11.
Organisms: Homo sapiens, Mus musculus
Protein: TRIP12 (Q14669) [Homo sapiens]
Natural substrates and products: S-ubiquitinyl-[HECT-type E3 ubiquitin transferase]-L-cysteine + [Sox6 protein]-L-lysine -> [HECT-type E3 ubiquitin transferase]-L-cysteine + N6-ubiquitinyl-[Sox6 protein]-L-lysine [Mus musculus, Homo sapiens]
Function: malfunction (enzyme knockdown in C2C12 myotubes results in a concurrent increase in Sox6 protein levels and a decrease of Myh7 transcription) [Mus musculus]; physiological function (the enzyme targets transcription factor Sox6 for proteasomal degradation and affects fiber type-specific gene expression in muscle cells) [Mus musculus, Homo sapiens]
Source tissue: brain [Mus musculus]; C2C12 cell [Mus musculus]; liver [Mus musculus]; lung [Mus musculus]; myoblast [Mus musculus]; skeletal muscle [Mus musculus, Homo sapiens]; testis [Mus musculus]
Subunits: x * 200000, SDS-PAGE [Mus musculus, Homo sapiens]
Molecular weight: 200000 Da (x * 200000, SDS-PAGE) [Mus musculus, Homo sapiens]
Cloning: expressed in HEK-293 cells [Homo sapiens]
Names used: HECT domain E3 ubiquitin ligase [Mus musculus, Homo sapiens]; TRIP12 [Mus musculus, Homo sapiens]

Dong, S.; Liu, J.; Li, L.; Wang, H.; Ma, H.; Zhao, Y.; Zhao, J. The HECT ubiquitin E3 ligase Smurf2 degrades my-opioid receptor 1 in the ubiquitin-proteasome system in lung epithelial cells (2019), Am. J. Physiol. Cell Physiol., 316, C632-C640 .
Organisms: Mus musculus
Protein: Smurf2 (A2A5Z6)
Substrates and products: [E2 ubiquitin-conjugating enzyme]-S-ubiquitinyl-L-cysteine + [my-opioid receptor MOR1]-L-lysine -> [E2 ubiquitin-conjugating enzyme]-L-cysteine + [my-opioid receptor MOR1]-N6-ubiquitinyl-L-lysine
Function: physiological function (Smurf2 mediates [D-Ala2,NMePhe4,Gly5-ol]-enkephalin (DAMGO, an agonist of MOR1)-induced MOR1 ubiquitination and degradation. DAMGO decreases MOR1 levels in the ubiquitin-proteasome system. MOR1 is modified by a Lys48-linked polyubiquitin chain. Overexpression of Smurf2 induces MOR1 ubiquitination and accelerates DAMGO-induced MOR1 degradation, whereas downregulation of Smurf2 attenuates MOR1 degradation. DAMGO increases lung epithelial cell migration and proliferation, and the effect is attenuated by overexpressing Smurf2)
Source tissue: epithelium; lung
Names used: Smurf2

Singh, S.; Sivaraman, J. Crystal structure of HECT domain of UBE3C E3 ligase and its ubiquitination activity (2020), Biochem. J., 477, 905-923 .
Organisms: Homo sapiens
Protein: UBE3C (Q15386)
Substrates and products: UBE3C HECT domain assembles K48-linked polyubiquitin chains
Post-translational modification: ubiquitination (residue Lys903 in the UBE3C HECT domain is a major site of autoubiquitination)
Variants: K1013Q (mutation increases the formation of E3-Ub thioester intermediate and shows 2fold enhanced ubiquitination activity); the deletion of the last three amino acids at the C-terminal completely abrogates UBE3C activity. Deletion of a loop of amino acids 758-762 decreases temperature stability and leads to lack of autoubiquitination but does not affect E2-E3 transthiolation process; Q961A (mutation of residues in the HECT domain, substantial decrease in autoubiquitination activity and in the formation of E3-Ub thioester intermediate); Q961E (mutation substantially reduces the formation of E3-Ub thioester intermediate); Q961E/K1013Q (mutant shows a reduced level of autoubiquitination activity); Ser1049 (mutation of residues in the HECT domain, substantial decrease in autoubiquitination activity)
Thermal stability: 34.5 °C (melting temperature, HECT domain lacking loop residues 758-762); 41 °C (melting temperature, HECT domain)
Crystal structure: crystal structure of the HECT domain of UBE3C (amino acids 744-1083) with an additional fifty N-terminal amino acids (aa 693-743) at 2.7 A. The UBE3C HECT domain forms an open, L-shaped, bilobed conformation, having a large N-lobe and a small C-lobe. The N-terminal region (aa 693-743) preceding the UBE3C HECT domain as well as a loop region (aa 758-762) in the N-lobe of the HECT domain affect the stability and activity of UBE3C HECT domain
Names used: Ube3C; ubiquitin-protein ligase E3C

Xu, Y.; Anderson, D.; Ye, Y. The HECT domain ubiquitin ligase HUWE1 targets unassembled soluble proteins for degradation (2016), Cell Discov., 2, 16040 .
Organisms: Homo sapiens
Protein: HUWE1 (Q7Z6Z7) (isoform Huwe1)
Substrates and products: [E2 ubiquitin-conjugating enzyme]-S-ubiquitinyl-L-cysteine + [Ubl4A]-L-lysine -> [E2 ubiquitin-conjugating enzyme]-L-cysteine + [Ubl4A]-N6-ubiquitinyl-L-lysine (Ubl4A, i.e. subunit of the Bag6 chaperone holdase complex. HUWE1 degrades unassembled Ubl4A in the cytoplasm)
Function: physiological function (HUWE1 is a ubiquitin ligase for substrates bearing unshielded, hydrophobic segments. Many endogenous HUWE1 substrates form multi-protein complexes that function in the nucleus although HUWE1 itself is cytoplasmically localized. Inhibition of nuclear entry enhances HUWE1-mediated ubiquitination and degradation)
Localisation: cytoplasm
Source tissue: HEK-293T cell
Names used: Huwe1

Byrne, R.; Mund, T.; Licchesi, J. Activity-based probes for HECT E3 ubiquitin ligases (2017), ChemBioChem, 18, 1415-1427 .
Organisms: Chlorocebus aethiops, Homo sapiens
Protein: UBE3C (Q15386) (isoform UBE3C) [Homo sapiens]
Source tissue: COS-7 cell [Chlorocebus aethiops]
Application: analysis (application of ubiquitin-activity-based probes such as ubiquitin-vinyl methylester, ubiquitin-propargylamide to label HECT domains. E2-Ub-activity-based probes can label the catalytic HECT domains of NEDD4, UBE3C, and HECTD1) [Chlorocebus aethiops, Homo sapiens]
Names used: Nedd4 [Chlorocebus aethiops]; Ube3C [Homo sapiens]

Liu, Y.; HuangFu, W.; Huang, H.; Wu, W.; Chen, Y.; Yen, Y.; Huang, H.; Nien, C.; Lai, M.; Pan, S.; Liou, J. 1,4-Naphthoquinones as inhibitors of Itch, a HECT domain-E3 ligase, and tumor growth suppressors in multiple myeloma (2017), Eur. J. Med. Chem., 140, 84-91 .
Organisms: Homo sapiens
Protein: ITCH (Q96J02) (isoform Itch)
Inhibitors (-): 4-[[(3-chloro-1,4-dioxo-1,4-dihydronaphthalen-2-yl)amino]methyl]-N-(pyridin-4-yl)benzamide (compound exhibits remarkable anticancer activity with tumor growth inhibition values of 98.3% and 100% at 25 mg/kg and 50 mg/kg orally daily, respectively, against human RPMI-8226 multiple myeloma xenograft. Treatment with the compound also shows a decrease of Itch level in human RPMI-8226 multiple myeloma cells)
Names used: Itch

Nakatsukasa, K.; Sone, M.; Alemayehu, D.; Okumura, F.; Kamura, T. The HECT-type ubiquitin ligase Tom1 contributes to the turnover of Spo12, a component of the FEAR network, in G2/M phase (2018), FEBS Lett., 592, 1716-1724 .
Organisms: Saccharomyces cerevisiae
Protein: TOM1 (Q03280)
Substrates and products: [E2 ubiquitin-conjugating enzyme]-S-ubiquitinyl-L-cysteine + [Spo12]-L-lysine -> [E2 ubiquitin-conjugating enzyme]-L-cysteine + [Spo12]-N6-ubiquitinyl-L-lysine
Function: physiological function (ubiquitin ligase Tom1 contributes to the turnover of Spo12, a component of the Cdc14 early anaphase release network, in G2/M phase. Tom1 and Spo12 interact. Overexpression of Spo12 is cytotoxic in the absence of Tom1. In S phase, Spo12 is degraded even in the absence of Tom1 and Cdh1)
Names used: E3 ubiquitin-protein ligase TOM1

Safdar, K.; Gu, A.; Xu, X.; Au, A.; Taylor, J.; Flibotte, S.; Moerman, D.G.; Maine, E.M. UBR-5, a conserved HECT-type E3 ubiquitin ligase, negatively regulates notch-type signaling in Caenorhabditis elegans (2016), G3 (Bethesda), 6, 2125-2134 .
Organisms: Caenorhabditis elegans
Protein: ubr-5 (G5EDT9)
Function: physiological function loss of Ubr-5 function suppresses defects caused by reduced signaling via Notch-type receptors GLP-1 or LIN-12. Ubr-5 mutations do not suppress embryonic or larval lethality associated with mutations in downstream transcription factor, LAG-1. In the gonad, Ubr-5 acts in the receiving cells (germ cells) to limit GLP-1 signaling activity. Ubr-5 acts redundantly with the F-box component of SCFSEL-10 E3 ubiquitin-ligase SEL-10 to limit Notch signaling in certain tissues
Names used: sog-1; UBR E3 ubiquitin ligase homolog; Ubr-5

Zhu, B.; Das, S.; Mitra, S.; Farris, T.; McBride, J. Ehrlichia chaffeensis TRP120 moonlights as a HECT E3 ligase involved in selfand host ubiquitination to influence protein interactions and stability for intracellular survival (2017), Infect. Immun., 85, e00290 .
Organisms: Ehrlichia chaffeensis, Homo sapiens
Protein: NEDD4L (Q96PU5) [Homo sapiens]
Function: physiological function (Ehrlichia chaffeensis tandem repeat protein TRP120 is posttranslationally modified by ubiquitin. Ubiquitination occurs through intrinsic and host-mediated HECT ligase activity. HECT E3 ubiquitin ligase, Nedd4L, interacts with TRP120 during infection and also mediates TRP120 ubiquitination. Nedd4L knockdown results in the reduction of TRP120 ubiquitination, decreases ehrlichial infection, and reduces recruitment of TRP120-interacting host protein, PCGF5, to ehrlichial inclusions. TRP120-mediated PCGF5 polyubiquitination is associated with a reduction in PCGF5 levels. Inhibition of ubiquitination with small molecules also significantly decreases ehrlichial infection) [Homo sapiens]; physiological function (Ehrlichia chaffeensis tandem repeat protein TRP120 is posttranslationally modified by ubiquitin. Ubiquitination occurs through intrinsic and host-mediated HECT ligase activity. The C-terminal region of TRP120 harbors a functional HECT E3 ligase domain with a conserved catalytic site. TRP120 autoubiquitination occurs in vitro in the presence of host UbcH5b/c E2 enzymes. Human HECT E3 ubiquitin ligase, Nedd4L, interacts with TRP120 during infection and also mediates TRP120 ubiquitination. Nedd4L knockdown results in the reduction of TRP120 ubiquitination, decreases ehrlichial infection, and reduces recruitment of TRP120-interacting host protein, PCGF5, to ehrlichial inclusions. TRP120-mediated PCGF5 polyubiquitination is associated with a reduction in PCGF5 levels. Inhibition of ubiquitination with small molecules also significantly decreases ehrlichial infection) [Ehrlichia chaffeensis]
Post-translational modification: ubiquitination (TRP120 is posttranslationally modified by ubiquitin. Ubiquitination occurs through intrinsic and host-mediated HECT ligase activity) [Ehrlichia chaffeensis]
Names used: Trp120 [Ehrlichia chaffeensis]

Braganza, A.; Li, J.; Zeng, X.; Yates, N.; Dey, N.; Andrews, J.; Clark, J.; Zamani, L.; Wang, X.; St Croix, C.; OSullivan, R.; Garcia-Exposito, L.; Brodsky, J.; Sobol, R. UBE3B is a calmodulin-regulated, mitochondrion-associated E3 ubiquitin ligase (2017), J. Biol. Chem., 292, 2470-2484 .
Organisms: Homo sapiens
Protein: UBE3B (Q7Z3V4) (isoform UBE3B)
Substrates and products: UBE3B shows HECT E3 ubiquitin ligase activity and exhibits time-dependent auto-ubiquitylation activity
Activators (+): Ca2+ (when the concentration of calcium is increased, calmodulin is released from UBE3B, resulting in an increase in ubiquitylation activity)
Inhibitors (-): Calmodulin (UBE3B interacts with calmodulin via its N-terminal isoleucine-glutamine motif. Deletion of the motif (amino acids 29-58) results in loss of calmodulin binding and a significant increase in the in vitro ubiquitylation activity of UBE3B. Changes in calcium levels in vitro disrupt the calmodulin-UBE3B interaction)
Function: physiological function (mutating the catalytic cysteine or deleting the entire HECT domain (amino acids 758-1068) results in loss of UBE3B's ubiquitylation activity. Knockdown of UBE3B in human cells induces changes in mitochondrial morphology and physiology, a decrease in mitochondrial volume, and a severe suppression of cellular proliferation)
Localisation: mitochondrion (mitochondrion-associated protein)
Variants: C1036A (loss of ubiquitylation activity)
Names used: UBE3B

Todaro, D.R.; Augustus-Wallace, A.C.; Klein, J.M.; Haas, A.L. Oligomerization of the HECT ubiquitin ligase NEDD4-2/NEDD4L is essential for polyubiquitin chain assembly (2018), J. Biol. Chem., 293, 18192-18206 .
Organisms: Homo sapiens
Substrates and products: [HECT-E3-ubiquitin-carrier protein NEDD4L]-S-ubiquitin-L-cysteine + [Ubc5B]-L-lysine -> [HECT-E3-ubiquitin-carrier protein NEDD4]-L-cysteine + [Ubc5B]-N6-ubiquinyl-L-lysine
Inhibitors (-): N-acetylphenylalanylamide (i.e. Phe-823 mimic, acts as a noncompetitive inhibitor of polyubiquitin chain elongation by destabilizing the active trimer)
Ki: 8 mM for N-acetylphenylalanylamide (wild-type, pH 7.5, 37°C)
KM: 0.0046 mM for [Ubc5B]-L-lysine (mutant E646D, pH 7.5, 37°C); 0.0053 mM for [Ubc5B]-L-lysine (mutant R604A, pH 7.5, 37°C); 0.011 mM for [Ubc5B]-L-lysine (mutant E646A, pH 7.5, 37°C); 0.036 mM for [Ubc5B]-L-lysine (mutant F823A, pH 7.5, 37°C); 0.037 mM for [Ubc5B]-L-lysine (wild-type, pH 7.5, 37°C)
kcat: 0.000009 s-1 for [Ubc5B]-L-lysine (mutant F823A, pH 7.5, 37°C); 0.00001 s-1 for [Ubc5B]-L-lysine (mutant E646D, pH 7.5, 37°C); 0.000029 s-1 for [Ubc5B]-L-lysine (mutant E646A, pH 7.5, 37°C); 0.000083 s-1 for [Ubc5B]-L-lysine (mutant R604A, pH 7.5, 37°C); 0.012 s-1 for [Ubc5B]-L-lysine (wild-type, pH 7.5, 37°C)
Function: physiological function (monomeric NEDD4L catalyzes only HECT ubiquitin thioester formation and monoubiquitination, whereas polyubiquitin chain assembly requires NEDD4L oligomerization and sites 1 and 2 to function in trans)
Variants: C922A (dominant-negative active site mutant, predicted to result in an end point of 33% activity compared with wild-type. Addition of mutant C922A to the wild-type enzyme at saturating concentration inhibits wild-type NEDD4L to 30% limiting activity); E646A (400fold reduction in kcat value for polyubiquitination); E646D (1200fold reduction in kcat value for polyubiquitination); F823A (10000fold reduction in kcat value); F823D (no detectable free or anchored polyubiquitin chain assembly is observed with the mutant); R604D (15fold reduction in kcat value for polyubiquitination)
Subunits: the predicted intersubunit interface has an absolutely conserved residue Phe823, substitution of which destabilizes the trimer and results in an over 10000fold decrease in kcat for polyubiquitin chain assembly; trimer (3 * 80000, gel filtration)
Molecular weight: 190000 Da (gel filtration); 290000 Da (dynamic light scattering); 330000 Da (dynamic light scattering, reoligomnerization of 80-kDa species)
Cloning: codon-optimized expression in Escherichia coli
Names used: Nedd4L

Mund, T.; Pelham, H. Substrate clustering potently regulates the activity of WW-HECT domain-containing ubiquitin ligases (2018), J. Biol. Chem., 293, 5200-5209 .
Organisms: Homo sapiens
Protein: WWP2 (O00308) (isoform WWP2)
Substrates and products: [E2 ubiquitin-conjugating enzyme]-S-ubiquitinyl-L-cysteine + [Dvl2]-L-lysine -> [E2 ubiquitin-conjugating enzyme]-L-cysteine + [Dvl2]-N6-ubiquitinyl-L-lysine
Activators (+): ARRDC1 (alpha-arrestin, anchoring an ARRDC1-GFP construct to the membrane results in efficient activation and autoubiquitination of NEDD4 ligase); Ndfip2 (adaptor protein containing multiple PY domains)
Function: physiological function (NEDD4 ligase activation critically requires a substantial array of clustered PY motifs. Soluble protein substrates and adaptors such as alpha-arrestins, even with multiple PY elements, cannot activate ligase activity efficiently. Polymerization or membrane tethering of these substrates dramatically increases the ligase activity both in vivo and in vitro. Aggregation of luciferase-containing substrates upon heat shock has a similar effect and can also expose cryptic PY elements in the substrates)

Singh, S.; Ng, J.; Nayak, D.; Sivaraman, J. Structural insights into a HECT-type E3 ligase AREL1 and its ubiquitination activities in vitro (2019), J. Biol. Chem., 294, 19934-19949 .
Organisms: Homo sapiens
Protein: AREL1 (O15033) (isoform Arel1)
Substrates and products: [HECT-E3-ubiquitin-carrier protein Arel1]-S-ubiquitin-L-cysteine + [SMAC]-L-lysine SMAC i.e. proapoptotic protein second mitochondria-derived activator of caspase; products: [HECT-E3-ubiquitin-carrier protein Arel1]-L-cysteine + [SMAC]-N6-ubiquinyl-L-lysine
Post-translational modification: ubiquitination Arel1 shows autoubiquitination
Variants: E701A substitution in the Arel1 HECT domain, substantially increases its autopolyubiquitination and SMAC ubiquitination activity; deletion of the last three amino acids at the C-terminus of Arel1 completely abrogates Arel1 autoubiquitination and reduces SMAC ubiquitination
Crystal structure: crystal structure of the extended HECT domain of AREL1 (amino acids 436-823) at 2.4 A resolution. The extended HECT domain adopts an inverted, T-shaped, bilobed conformation and harbors an additional loop (aa 567-573) absent in other HECT members. The N-terminal extended region (aa 436-482) preceding the HECT domain is indispensable for its stability and activity and without this region, the HECT domain becomes inactive
Names used: apoptosis-resistant E3 ligase 1; AREL1

Lin, Q.; Dai, Q.; Meng, H.; Sun, A.; Wei, J.; Peng, K.; Childress, C.; Chen, M.; Shao, G.; Yang, W. The HECT E3 ubiquitin ligase NEDD4interacts with and ubiquitylates SQSTM1 for inclusion body autophagy (2017), J. Cell Sci., 130, 3839-3850 .
Organisms: Homo sapiens
Protein: NEDD4 (P46934) (isoform NEDD4)
Substrates and products: [HECT-E3-ubiquitin-carrier protein NEDD4]-S-ubiquitin-L-cysteine + [SQSTM1]-L-lysine SQSTM1 i.e. an autophagic cargo receptor involved in selective autophagy; products: [HECT-E3-ubiquitin-carrier protein NEDD4]-L-cysteine + [SQSTM1]-N6-ubiquinyl-L-lysine

Pergolizzi, B.; Bracco, E.; Bozzaro, S. A new HECT ubiquitin ligase regulating chemotaxis and development in Dictyostelium discoideum (2017), J. Cell Sci., 130, 551-562 .
Organisms: Dictyostelium discoideum
Protein: DDB_G0286931 (Q54L33)
Function: physiological function (inactivation of ubiquitin ligase HectPH1 is sufficient to reconstitute the parental phenotype of mutants defective in the TORC2 Pia subunit, which are impaired in chemotaxis and development. HectPH1 deletion rescues both chemotactic cell polarity and the underlying PKB phosphorylation and kinase activity of mutants defective in the TORC2 Pia subunit)
Names used: DDB_G0286931; HectPH1

Jaeckl, M.; Stollmaier, C.; Strohaeker, T.; Hyz, K.; Maspero, E.; Polo, S.; Wiesner, S. beta-Sheet augmentation is a conserved mechanism of priming HECT E3 ligases for ubiquitiniquitin ligation (2018), J. Mol. Biol., 430, 3218-3233 .
Organisms: Homo sapiens
Protein: HUWE1 (Q7Z6Z7), SMURF2 (Q9HAU4) (HUWE1 (Q7Z6Z7): isoform Huwe1; SMURF2 (Q9HAU4): isoform Smurf2)
Function: physiological function (the Huwe1 HECT domain prioritizes K6- and K48-polyubiquitin chains and does not interact with ubiquitin in a non-covalent manner. The architecture of the C-lobe-ubiquitin intermediate is conserved between Huwe1 and Smurf2 and involves a reorientation of the very C-terminal residues. The individual sequence composition of the Huwe1 C-terminal tail modulates ubiquitination activity, without affecting thioester formation)
Variants: A349P (mutant is defective in thioester formation); A713P (mutant is defective in thioester formation); DELTA382-385 (HECT domain mutant, capable of forming DTT-sensitive HECT-ubiquitin thioesters, defective in polyubiquitination); DELTA383-385 (HECT domain mutant, capable of forming DTT-sensitive HECT-ubiquitin thioesters, defective in polyubiquitination); DELTA384-385 (HECT domain mutant, capable of forming DTT-sensitive HECT-ubiquitin thioesters, defective in polyubiquitination); E748A (mutant produces thioester levels comparable to the wild-type and shows enhanced polyubiquitination activity); G383A/L384A (mutant produces thioester levels comparable to the wild-type); L346P (mutation abolishes E2-E3 transthiolation and consequently polyubiquitination activity); L384A (mutant produces thioester levels comparable to the wild-type); V747A/E748A (mutant produces thioester levels comparable to the wild-type)
Crystal structure: Huwe1 C-lobe-ubiquitin crystal structure at 2.8 A resolution, by molecular replacement and solution NMR spectroscopy; Smurf2 C-lobe-ubiquitin crystal structure at 2.8 A resolution, by molecular replacement and solution NMR spectroscopy
Cloning: expression in Escherichia coli
Names used: Huwe1; Smurf2

Zhang, W.; Wu, K.; Sartori, M.; Kamadurai, H.; Ordureau, A.; Jiang, C.; Mercredi, P.; Murchie, R.; Hu, J.; Persaud, A.; Mukherjee, M.; Li, N.; Doye, A.; Walker, J.; Sheng, Y.; Hao, Z.; Li, Y.; Brown, K.; Lemichez, E.; Chen, J.; Tong, Y.; Harper, J.; Moffat, J. System-wide modulation of HECT E3 ligases with selective ubiquitin variant probes (2016), Mol. Cell., 62, 121-136 .
Organisms: Homo sapiens
Crystal structure: structures of ubiquitin variants in complex with the HECT domains of human E3 HECT ligases
Application: analysis development of ubiquitin variants that inhibit or activate HECT E3 enzymes. Ubiquitin variant inhibitors block the E2-binding site, and activators occupy a ubiquitin-binding exosite. Ubiquitin variants reveal regulation mechanisms among NEDD4 subfamily HECTs and are useful for modulating therapeutically relevant targets of HECT E3s in cells and intestinal organoids. Ubiquitin variant activators bind to the N-lobe exosite and differentially modulate related HECT E3 ligases